Bamlanivimab Action Pathway (SMP0126053, PW127628)

Organism: Homo sapiens
Category: Metabolite Pathway / Drug Action

Summary:
Bamlanivimab, also known as LY-CoV555 or LY3819253, is a human IgG1K monoclonal antibody (mAb) against the SARS-CoV2 spike protein, called S. This drug was synthesized from the first blood samples of a patient who recovered from COVID-19 in the USA. This molecule is not approved by the FDA, but it is authorized under an Emergency Use Authorization (EUA) for the treatment of COVID-19 patients. X-ray crystallography and cryo-EM structural determination suggest that this molecule binds the receptor-binding domain (RBD) of the spike protein of CoV-19. This binding overlaps the ACE2 binding site. Bamlanivimab is available as an intravenous injection.

Proteins:
Angiotensin-converting enzyme 2 (ACE2, Q9BYF1)

Compounds and other labels in the diagram:
Chloride ion; Glycoprotein; Inhibition; Magnesium; Manganese; Protein; Ribosome; Zinc (II) ion

References:
PMID 29126136, PMID 33024963, PMID 32651581, PMID 32668443, PMID 10969042, PMID 15231706, PMID 15276642